A drug

## Properties
- Formula: C22H29O4. K
- Exact mass: 396.1703
- Mol weight: 396.56

## Efficacy
- Antihypertensive, Diuretic, Aldosterone antagonist

## Targets
- NR3C2 (MR)

## Pathways of the targets
- Aldosterone-regulated sodium reabsorption (hsa04960)

## Class
- Cardiovascular agent
- DG03231  Antihypertensive
- DG01676  Aldosterone antagonist
- DG01885  Potassium-sparing diuretic

Name of this drug: Canrenoate potassium (USAN)
KEGG drug D01943
Also called: Potassium canrenoate (JP19); Soldactone (TN)

## Classification
- Anatomical Therapeutic Chemical (ATC) classification > C CARDIOVASCULAR SYSTEM > C03 DIURETICS > C03D ALDOSTERONE ANTAGONISTS AND OTHER POTASSIUM-SPARING AGENTS > C03DA Aldosterone antagonists > C03DA02 Potassium canrenoate
- Therapeutic category of drugs in Japan > 2  Agents affecting individual organs > 21  Cardiovascular agents > 213  Diuretics > 2133  Antialdosterones
- Drug groups > Cardiovascular agent > DG03231  Antihypertensive > DG01676  Aldosterone antagonist
- Drug groups > Cardiovascular agent > DG01885  Potassium-sparing diuretic
- Target-based classification of drugs > Nuclear receptors > Estrogen like receptors > 3-Ketosteroid receptor > NR3C2 (MR)
- Drugs listed in the Japanese Pharmacopoeia > Chemicals

## Comment
- Therapeutic category: 2133
- ATC code: C03DA02
- Product: D01943<JP>

## Cross-references
- CAS: 2181-04-6
- PubChem: 7849005
- LigandBox: D01943
- J-GLOBAL: J7.352K
